# Neutrophil_degranulation
Type: phenotype
Organism: Homo sapiens
Identifier: SIGNOR-PH212

Curated causal relations that act on it:
Neutrophil_activation (phenotype) up-regulates Neutrophil_degranulation (phenotype) (indirect).
  Evidence (PMID 2161532; Homo sapiens, blood serum): ANCA cause normal human neutrophils to undergo an oxidative burst and degranulate. Both ANCA phenotypes (i.e., cytoplasmic-pattern ANCA and myeloperoxidase-specific ANCA) induce neutrophil activation.